MNXR134192: Benzenediol:oxygen oxidoreductase

Reaction: 4 hydroquinone + 2 H2O = 4 catechol + O2
Not balanced or not checked.
Compounds:
- hydroquinone (MNXM376; chebi:17594), C6H6O2, charge 0, SMILES OC1=CC=C(O)C=C1
- H2O (WATER; mnx:WATER), H2O, charge 0, SMILES [H]O[H]
- catechol (MNXM731896; chebi:18135), C6H6O2, charge 0, SMILES OC1=CC=CC=C1O
- O2 (MNXM735438; chebi:15379), O2, charge 0, SMILES O=O
EC numbers: 1.10.3.2 (laccase)

The same reaction in each source database:
- ModelSEED rxn00059 (Benzenediol:oxygen oxidoreductase): O2 + 4 H+ + 4 Benzenediol = 2 H2O + 4 Quinol
